Left side:
- (4Z,7Z,10Z,13Z,16Z,19Z)-docosahexaenoate: CHEBI:77016; formula C22H31O2, charge -1; SMILES CC/C=C\C/C=C\C/C=C\C/C=C\C/C=C\C/C=C\CCC(=O)[O-]
- reduced [NADPH--hemoprotein reductase]: GENERIC:11964; reactive part FMNH2 (CHEBI:57618)
- O2 [dioxygen]: CHEBI:15379; formula O2, charge 0; SMILES O=O
Right side:
- (19S,20R)-epoxy-(4Z,7Z,10Z,13Z,16Z)-docosapentaenoate [(4Z,7Z,10Z,13Z,16Z,19S,20R)-19,20-epoxydocosapentaenoate]: CHEBI:136411; formula C22H31O3, charge -1; SMILES CC[C@H]1O[C@H]1C/C=C\C/C=C\C/C=C\C/C=C\C/C=C\CCC(=O)[O-]
- oxidized [NADPH--hemoprotein reductase]: GENERIC:11965; reactive part FMN (CHEBI:58210)
- H2O [water]: CHEBI:15377; formula H2O, charge 0; SMILES O
- H(+) [hydron]: CHEBI:15378; formula H, charge 1; SMILES [H+]
Reaction SMILES (left to right): CC/C=C\C/C=C\C/C=C\C/C=C\C/C=C\C/C=C\CCC(=O)[O-].CC1=C(C)C=C2C(=C1)NC1=C(NC(=O)NC1=O)N2C[C@H](O)[C@H](O)[C@H](O)COP(=O)([O-])[O-].O=O>>CC[C@H]1O[C@H]1C/C=C\C/C=C\C/C=C\C/C=C\C/C=C\CCC(=O)[O-].CC1=C(C)C=C2C(=C1)/N=C1/C(=O)[N-]C(=O)N=C1N2C[C@H](O)[C@H](O)[C@H](O)COP(=O)([O-])[O-].[H]O[H].[H+]
Status: approved, chemically balanced.

Enzymes curated in Swiss-Prot (19 proteins, 14 organisms):
- Homo sapiens (Human): CYP1A1, Cytochrome P450 1A1 (P04798; physiological direction left-to-right; experimental; PMID:19965576); CYP3A4, Cytochrome P450 3A4 (P08684; physiological direction left-to-right; experimental; PMID:19965576); CYP2C8, Cytochrome P450 2C8 (P10632; physiological direction left-to-right; experimental; PMID:19965576); CYP2D6, Cytochrome P450 2D6 (P10635; physiological direction left-to-right; experimental; PMID:19965576); CYP2C19, Cytochrome P450 2C19 (P33261; physiological direction left-to-right; experimental; PMID:19965576); CYP2J2, Cytochrome P450 2J2 (P51589; physiological direction left-to-right; experimental; PMID:19965576)
- Balaenoptera acutorostrata (Common minke whale) (Balaena rostrata): CYP1A1, Cytochrome P450 1A1 (Q3LFU0; physiological direction left-to-right; by similarity)
- Canis lupus familiaris (Dog) (Canis familiaris): CYP1A1, Cytochrome P450 1A1 (P56590; physiological direction left-to-right; by similarity)
- Cavia porcellus (Guinea pig): CYP1A1, Cytochrome P450 1A1 (Q06367; physiological direction left-to-right; by similarity)
- Felis catus (Cat) (Felis silvestris catus): CYP1A1, Cytochrome P450 1A1 (Q5KQT7; physiological direction left-to-right; by similarity)
- Macaca fascicularis (Crab-eating macaque) (Cynomolgus monkey): CYP1A1, Cytochrome P450 1A1 (P33616; physiological direction left-to-right; by similarity)
- Macaca mulatta (Rhesus macaque): CYP1A1, Cytochrome P450 1A1 (Q6GUR1; physiological direction left-to-right; by similarity)
- Mesocricetus auratus (Golden hamster): CYP1A1, Cytochrome P450 1A1 (Q00557; physiological direction left-to-right; by similarity)
- Mus musculus (Mouse): Cyp1a1, Cytochrome P450 1A1 (P00184; physiological direction left-to-right; by similarity)
- Oryctolagus cuniculus (Rabbit): CYP1A1, Cytochrome P450 1A1 (P05176; physiological direction left-to-right; by similarity)
- Ovis aries (Sheep): CYP1A1, Cytochrome P450 1A1 (P56591; physiological direction left-to-right; by similarity)
- Pan paniscus (Pygmy chimpanzee) (Bonobo): CYP2D6, Cytochrome P450 2D6 (Q2XNC9; physiological direction left-to-right; by similarity)
- Pan troglodytes (Chimpanzee): CYP2D6, Cytochrome P450 2D6 (Q2XNC8; physiological direction left-to-right; by similarity)
- Rattus norvegicus (Rat): Cyp1a1, Cytochrome P450 1A1 (P00185; physiological direction left-to-right; by similarity)

Literature: PMID:19965576

These participants make up RHEA:52124: (4Z,7Z,10Z,13Z,16Z,19Z)-docosahexaenoate + reduced [NADPH--hemoprotein reductase] + O2 = (19S,20R)-epoxy-(4Z,7Z,10Z,13Z,16Z)-docosapentaenoate + oxidized [NADPH--hemoprotein reductase] + H2O + H(+)
